# homeobox protein expressed in ES cells 1
KEGG ortholog K09354
Symbol: HESX1

## Pathways
  Signaling pathways regulating pluripotency of stem cells (map04550)

## Diseases
  Growth hormone deficiency (H00254)
  Septo-optic dysplasia (H00544)
  Combined pituitary hormone deficiency (H02036)

## Functional classification
  KEGG Orthology (KO) > Brite Hierarchies > Protein families: genetic information processing > Transcription factors
  Transcription factors > Eukaryotic type > Helix-turn-helix > Homeo domain Paired-related

## Genes in model organisms
  Homo sapiens (human): HESX1
  Mus musculus (house mouse): Hesx1
  Rattus norvegicus (rat): Hesx1
  Danio rerio (zebrafish): hesx1

## References
  Ermakova GV et al. The homeodomain factor Xanf represses expression of genes in the presumptive rostral forebrain that specify more caudal brain regions. Dev Biol 307:483-97 (2007) doi:10.1016/j.ydbio.2007.03.524
